Biosynthesis of various alkaloids
KEGG reference pathway map00996
Class: Metabolism > Biosynthesis of other secondary metabolites

[Reactions]
Anthranilate => N-Methylanthranilate. Reaction R00984: S-Adenosyl-L-methionine + Anthranilate <=> S-Adenosyl-L-homocysteine + N-Methylanthranilate [EC 2.1.1.111]. Catalysed by anthranilate N-methyltransferase (ANMT, K12643).
N-Methylanthranilate => N-Methylanthraniloyl-CoA. Reaction R07416: ATP + N-Methylanthranilate + CoA <=> AMP + Diphosphate + N-Methylanthraniloyl-CoA [EC 6.2.1.32]. Enzyme: anthranilate---CoA ligase.
N-Methylanthraniloyl-CoA => 1,3-Dihydroxy-N-methylacridone. Reaction R07250: 3 Malonyl-CoA + N-Methylanthraniloyl-CoA <=> 4 CoA + 1,3-Dihydroxy-N-methylacridone + 3 CO2 + H2O [EC 2.3.1.159]. Catalysed by acridone synthase (K12644).
Reaction R08470: 1,3-Dihydroxy-N-methylacridone <=> Melicopicine.
Reaction R08471: 1,3-Dihydroxy-N-methylacridone <=> Acronycine.
Reaction R08472: 1,3-Dihydroxy-N-methylacridone <=> Rutacridone.
trans-Cinnamate => Benzoate. Reaction R01426: Benzoate + Acetate + NADH + H+ <=> trans-Cinnamate + 2 H2O + NAD+.
Benzoate => Salicylate. Reaction R08838: Benzoate + NADPH + Oxygen <=> Salicylate + NADP+ + H2O [EC 1.14.13.-].
Benzoate => Pyruvophenone. Reaction R09088: Benzoate + Pyruvate <=> Pyruvophenone + CO2.
Reaction R09089: Pyruvophenone <=> Cathinone [EC 2.6.1.-].
Reaction R08464: Cathinone <=> D-Cathine.
D-Cathine => (+)-(1S,2S)-Pseudoephedrine. Reaction R08465: D-Cathine + S-Adenosyl-L-methionine <=> (+)-(1S,2S)-Pseudoephedrine + S-Adenosyl-L-homocysteine [EC 2.1.1.-].
Reaction R08466: Cathinone <=> (-)-Norephedrine.
(-)-Norephedrine => Ephedrine. Reaction R08467: (-)-Norephedrine + S-Adenosyl-L-methionine <=> Ephedrine + S-Adenosyl-L-homocysteine [EC 2.1.1.-].
Ephedrine => (R)-2-Methylimino-1-phenylpropan-1-ol. Reaction R03614: Ephedrine + NAD+ <=> (R)-2-Methylimino-1-phenylpropan-1-ol + NADH + H+ [EC 1.5.1.18]. Enzyme: ephedrine dehydrogenase.
Feruloyl-CoA => 4-Hydroxy-3-methoxyphenyl-beta-hydroxypropanoyl-CoA. Reaction R05772: Feruloyl-CoA + H2O <=> 4-Hydroxy-3-methoxyphenyl-beta-hydroxypropanoyl-CoA [EC 4.1.2.61]. Catalysed by feruloyl-CoA hydratase/lyase (ferB, K18383).
Reaction R05773: 4-Hydroxy-3-methoxyphenyl-beta-hydroxypropanoyl-CoA <=> 4-Hydroxy-3-methoxy-benzaldehyde + Acetyl-CoA [EC 4.1.2.61]. Catalysed by feruloyl-CoA hydratase/lyase (ferB, K18383).
4-Hydroxy-3-methoxy-benzaldehyde => Vanillylamine. Reaction R12622: 4-Hydroxy-3-methoxy-benzaldehyde + L-Alanine <=> Vanillylamine + Pyruvate [EC 2.6.1.119]. Catalysed by vanillin aminotransferase (VAMT, K24276).
(6E)-8-Methylnon-6-enoyl-CoA + Vanillylamine => Capsaicin. Reaction R12626: (6E)-8-Methylnon-6-enoyl-CoA + Vanillylamine <=> Capsaicin + CoA [EC 2.3.2.35]. Catalysed by capsaicin synthase (CS, K24277).
Reaction R08376: (S)-2,3-Epoxysqualene <=> Euphol.
Reaction R08377: Euphol <=> Azadirachtin A.
Reaction R08473: Anthranilate <=> 4-Hydroxy-2-quinolone.
Reaction R08474: 4-Hydroxy-2-quinolone <=> Platydesmine.
Reaction R08475: Platydesmine <=> Dictamnine.
Reaction R08476: Dictamnine <=> Skimmianine.
Anthranilate => Peganine. Reaction R08477: Anthranilate + 1-Pyrroline <=> Peganine.
N-Acetylanthranilate => Peganine. Reaction R08478: N-Acetylanthranilate + L-Aspartate <=> Peganine.
Reaction R08487: 3-alpha(S)-Strictosidine <=> Strictosamide.
Reaction R08488: Strictosamide <=> Pumiloside.
Reaction R08489: Pumiloside <=> Deoxypumiloside.
Reaction R08490: Deoxypumiloside <=> Camptothecin.
Reaction R08496: 3-alpha(S)-Strictosidine <=> Corynantheal.
Reaction R08491: Corynantheal <=> Cinchoninone.
Cinchoninone => Cinchonine. Reaction R08492: Cinchoninone + NADPH + H+ <=> Cinchonine + NADP+.
Cinchoninone => Cinchonidine. Reaction R08561: Cinchoninone + NADPH + H+ <=> Cinchonidine + NADP+.
Reaction R08498: Corynantheal <=> Cinchonamine.
Reaction R08535: Squalene <=> Hopane-29-acetate.
Malonyl-CoA + 2-Methylpropanoyl-CoA => 8-Methyl-6-nonenoic acid. Reaction R09090: 2-Methylpropanoyl-CoA + 3 Malonyl-CoA <=> 8-Methyl-6-nonenoic acid.
Reaction R12628: 8-Methyl-6-nonenoic acid <=> (6E)-8-Methylnon-6-enoyl-CoA.
Reaction R09688: (S)-2,3-Epoxysqualene <=> Cucurbitadienol [EC 5.4.99.33]. Catalysed by cucurbitadienol synthase (CPQ, K15812).
Cucurbitadienol => 11-Oxocucurbitadienol. Reaction R12007: Cucurbitadienol + 2 [Reduced NADPH---hemoprotein reductase] + 2 Oxygen <=> 11-Oxocucurbitadienol + 2 [Oxidized NADPH---hemoprotein reductase] + 3 H2O [EC 1.14.14.71]. Catalysed by cucurbitadienol 11-hydroxylase / 11-oxocucurbitadienol 20-hydroxylase (CYP87D18_20, K25060).
11-Oxocucurbitadienol => 11-Carbonyl-20beta-hydroxycucurbitadienol. Reaction R12831: 11-Oxocucurbitadienol + [Reduced NADPH---hemoprotein reductase] + Oxygen <=> 11-Carbonyl-20beta-hydroxycucurbitadienol + [Oxidized NADPH---hemoprotein reductase] + H2O [EC 1.14.14.-]. Catalysed by cucurbitadienol 11-hydroxylase / 11-oxocucurbitadienol 20-hydroxylase (CYP87D18_20, K25060).
11-Carbonyl-20beta-hydroxycucurbitadienol => 11-Carbonyl-2beta,20beta-dihydroxycucurbitadienol. Reaction R12832: 11-Carbonyl-20beta-hydroxycucurbitadienol + [Reduced NADPH---hemoprotein reductase] + Oxygen <=> 11-Carbonyl-2beta,20beta-dihydroxycucurbitadienol + [Oxidized NADPH---hemoprotein reductase] + H2O [EC 1.14.14.-]. Catalysed by 11-carbonyl-20beta-hydroxycucurbitadienol 2-hydroxylase (CYP81Q59, K25488).
Reaction R12835: 11-Carbonyl-2beta,20beta-dihydroxycucurbitadienol <=> Cucurbitacin D.
Cucurbitacin D => Cucurbitacin B. Reaction R12840: Cucurbitacin D + Acetyl-CoA <=> Cucurbitacin B + CoA [EC 2.3.1.-]. Catalysed by cucurbitacin acetyltransferase (ACT, K25491).
Reaction R12836: 11-Carbonyl-2beta,20beta-dihydroxycucurbitadienol <=> Cucurbitacin I.
Cucurbitacin I => Cucurbitacin E. Reaction R12841: Cucurbitacin I + Acetyl-CoA <=> Cucurbitacin E + CoA [EC 2.3.1.-]. Catalysed by cucurbitacin acetyltransferase (ACT, K25491).
Cucurbitadienol => 19-Hydroxycucurbitadienol. Reaction R12833: Cucurbitadienol + [Reduced NADPH---hemoprotein reductase] + Oxygen <=> 19-Hydroxycucurbitadienol + [Oxidized NADPH---hemoprotein reductase] + H2O [EC 1.14.14.-]. Catalysed by cucurbitadienol 19-hydroxylase (CYP88L2, K25486).
19-Hydroxycucurbitadienol => 19,25-Dihydroxycucurbitadienol. Reaction R12834: 19-Hydroxycucurbitadienol + [Reduced NADPH---hemoprotein reductase] + Oxygen <=> 19,25-Dihydroxycucurbitadienol + [Oxidized NADPH---hemoprotein reductase] + H2O [EC 1.14.14.-]. Catalysed by 19-hydroxycucurbitadienol 25-hydroxylase (CYP81Q58, K25487).
Reaction R12837: 19,25-Dihydroxycucurbitadienol <=> Deacetylcucurbitacin C.
Deacetylcucurbitacin C => Cucurbitacin C. Reaction R12845: Deacetylcucurbitacin C + Acetyl-CoA <=> Cucurbitacin C + CoA [EC 2.3.1.-]. Catalysed by cucurbitacin acetyltransferase (ACT, K25491).
Cholesterol => 22-Hydroxycholesterol. Reaction R12846: Cholesterol + [Reduced NADPH---hemoprotein reductase] + Oxygen <=> 22-Hydroxycholesterol + [Oxidized NADPH---hemoprotein reductase] + H2O [EC 1.14.14.-]. Catalysed by cholesterol 22-hydroxylase (PGA2, CYP72A188, K25489).
22-Hydroxycholesterol => 22,26-Dihydroxycholesterol. Reaction R12847: 22-Hydroxycholesterol + [Reduced NADPH---hemoprotein reductase] + Oxygen <=> 22,26-Dihydroxycholesterol + [Oxidized NADPH---hemoprotein reductase] + H2O [EC 1.14.14.-]. Catalysed by 22-hydroxycholesterol 26-hydroxylase (PGA1, CYP72A208, K25490).
22,26-Dihydroxycholesterol => 16alpha,22,26-Trihydroxycholesterol. Reaction R12848: 22,26-Dihydroxycholesterol + 2-Oxoglutarate + Oxygen <=> 16alpha,22,26-Trihydroxycholesterol + Succinate + CO2 [EC 1.14.11.-]. Catalysed by 22,26-dihydroxycholesterol 16alpha-hydroxylase (K25492).
Reaction R08507: 16alpha,22,26-Trihydroxycholesterol <=> Tomatidine.
Reaction R12850: Tomatidine <=> Tomatine.
Reaction R08508: 16alpha,22,26-Trihydroxycholesterol <=> Solanidine.
Reaction R12849: Solanidine <=> Solanine.
Reaction R13324: Ferulate + H2O <=> 4-Hydroxy-3-methoxy-benzaldehyde + Acetate [EC 4.1.2.65]. Catalysed by vanillin synthease (VAN, K27598).

[Other orthologs on the map]
tyrosine hydroxylase / L-DOPA oxygenase (CYP76AD1, K26037) [EC 1.14.-.-]
L-tyrosine/L-DOPA decarboxylase (TYDC, K29212) [EC 4.1.1.25, 4.1.1.28]
tyramine/mescaline N-methyltransferase (NMT, K29213) [EC 2.1.1.27, 2.1.1.-]
tyramine/3-methoxytyramine hydroxylase (CYP76AD131, K29214) [EC 1.14.-.-]
dopamine/3-methoxy-4,5-dihydroxyphenethylamine O-methyltransferase (OMT2_6, K29215) [EC 2.1.1.-]
3,5-dimethoxy-4-hydroxyphenethylamine/3-methoxy-4,5-dihydroxyphenethylamine 4-O-methyltransferase (OMT10, K29216) [EC 2.1.1.-]

[Other compounds on the map]
Phosphoenolpyruvate (C00074)
L-Tryptophan (C00078)
L-Phenylalanine (C00079)
p-Coumaroyl-CoA (C00223)
Chorismate (C00251)
Prephenate (C00254)
Caffeoyl-CoA (C00323)
Shikimate (C00493)
Caffeate (C01197)
Ferulate (C01494)

[Modules]
Mescaline biosynthesis, tyrosine => mescaline (M01072)

[Related pathways]
Glycolysis / Gluconeogenesis (map00010)
Steroid biosynthesis (map00100)
Phenylalanine, tyrosine and tryptophan biosynthesis (map00400)
Indole alkaloid biosynthesis (map00901)
Phenylpropanoid biosynthesis (map00940)

[Includes]
Mescaline biosyntehsis

[References]
Zhou Y et al. Convergence and divergence of bitterness biosynthesis and regulation in Cucurbitaceae. Nat Plants 2:16183 (2016) doi:10.1038/nplants.2016.183
Nakayasu M et al. A Dioxygenase Catalyzes Steroid 16alpha-Hydroxylation in Steroidal Glycoalkaloid  Biosynthesis. Plant Physiol 175:120-133 (2017) doi:10.1104/pp.17.00501
Mazourek M et al. A dynamic interface for capsaicinoid systems biology. Plant Physiol 150:1806-21 (2009) doi:10.1104/pp.109.136549
Lukacin R et al. Native acridone synthases I and II from Ruta graveolens L. form homodimers FEBS Lett 448:135-40 (1999) doi:10.1016/S0014-5793(99)00355-5
O'Connor SE and Maresh JJ. Chemistry and biology of monoterpene indole alkaloid biosynthesis. Nat Prod Rep 23:532-47 (2006) doi:10.1039/b512615k
PubMed ids linked to this entry: 10217426, 16874388, 19553373, 27892922, 28754839
